Pathway: LPS lipid A biosynthesis
Organism: Hydrogenobaculum sp. (strain Y04AAS1)

Class: Bacterial outer membrane biogenesis

Member: Bifunctional protein GlmU, gene glmU (HY04AAS1_0026), UniProt B4U648, EC 2.7.7.23, 2.3.1.157
  alpha-D-glucosamine 1-phosphate + acetyl-CoA = N-acetyl-alpha-D-glucosamine 1-phosphate + CoA + H(+) [RHEA:13725]
  N-acetyl-alpha-D-glucosamine 1-phosphate + UTP + H(+) = UDP-N-acetyl-alpha-D-glucosamine + diphosphate [RHEA:13509]
  Cofactors: Mg(2+)
  Location: Cytoplasm
  Evidence for the pathway: by sequence model
